Organism: Staphylococcus aureus (strain NCTC 8325 / PS 47)

Sub-pathway: N-acetyl-alpha-D-glucosamine 1-phosphate from alpha-D-glucosamine 6-phosphate (route II)
Step 2 of 2: Bifunctional protein GlmU, gene glmU (SAOUHSC_00471), UniProt Q2G0S3, EC 2.7.7.23, 2.3.1.157
  alpha-D-glucosamine 1-phosphate + acetyl-CoA = N-acetyl-alpha-D-glucosamine 1-phosphate + CoA + H(+) [RHEA:13725]
  N-acetyl-alpha-D-glucosamine 1-phosphate + UTP + H(+) = UDP-N-acetyl-alpha-D-glucosamine + diphosphate [RHEA:13509]
  Cofactors: Mg(2+)
  Location: Cytoplasm
  Function: Catalyzes the last two sequential reactions in the de novo biosynthetic pathway for UDP-N-acetylglucosamine (UDP-GlcNAc). The C-terminal domain catalyzes the transfer of acetyl group from acetyl coenzyme A to glucosamine-1-phosphate (GlcN-1-P) to produce N-acetylglucosamine-1-phosphate (GlcNAc-1-P), which is converted into UDP-GlcNAc by the transfer of uridine 5-monophosphate (from uridine 5-triphosphate), a reaction catalyzed by the N-terminal domain.
  Evidence for the pathway: by sequence model

Sub-pathway: UDP-N-acetyl-alpha-D-glucosamine from N-acetyl-alpha-D-glucosamine 1-phosphate
Step 1 of 1: Bifunctional protein GlmU, gene glmU (SAOUHSC_00471), UniProt Q2G0S3, EC 2.7.7.23, 2.3.1.157
  alpha-D-glucosamine 1-phosphate + acetyl-CoA = N-acetyl-alpha-D-glucosamine 1-phosphate + CoA + H(+) [RHEA:13725]
  N-acetyl-alpha-D-glucosamine 1-phosphate + UTP + H(+) = UDP-N-acetyl-alpha-D-glucosamine + diphosphate [RHEA:13509]
  Cofactors: Mg(2+)
  Location: Cytoplasm
  Function: Catalyzes the last two sequential reactions in the de novo biosynthetic pathway for UDP-N-acetylglucosamine (UDP-GlcNAc). The C-terminal domain catalyzes the transfer of acetyl group from acetyl coenzyme A to glucosamine-1-phosphate (GlcN-1-P) to produce N-acetylglucosamine-1-phosphate (GlcNAc-1-P), which is converted into UDP-GlcNAc by the transfer of uridine 5-monophosphate (from uridine 5-triphosphate), a reaction catalyzed by the N-terminal domain.
  Evidence for the pathway: by sequence model

Pathway: UDP-N-acetyl-alpha-D-glucosamine biosynthesis (nucleotide-sugar biosynthesis) in Staphylococcus aureus (strain NCTC 8325 / PS 47).
